Mechanisms of metabolic reprogramming induced by insulin resistance
Type 3 diabetes and metabolic reprogramming of brain neurons: causes and therapeutic strategies. Xiangyuan Meng, et al. Mol Med. 2025;31(NA). PMC11834690, F4

Potential mechanisms of metabolic reprogramming induced by insulin resistance. Insulin resistance activates pyruvate dehydrogenase kinases (PDKs), which inhibit the activity of pyruvate dehydrogenase complex (PDC). This suppression reduces the conversion of pyruvate to acetyl-CoA through PDC-mediated decarboxylation, thereby decreasing tricarboxylic acid (TCA) cycle flux and adenosine triphosphate (ATP) production. Furthermore, insulin resistance leads to an increase in reactive oxygen species (ROS), which not only induces oxidative modifications of key proteins involved in oxidative phosphorylation (OXPHOS) but also results in the inactivation of prolyl hydroxylases (PHDs). This causes the dephosphorylation of hypoxia-inducible factor-1α (HIF1α) and promotes the expression of enzymes associated with glycolysis. Finally, insulin resistance induces sustained activation of AMP-activated protein kinase (AMPK). On one hand, this disrupts mitochondrial dynamics, leading to mitochondrial fragmentation, which is detrimental to OXPHOS. On the other hand, prolonged mitochondrial damage activates the PINK1-Parkin pathway, continuously marking damaged mitochondria for degradation. This results in excessive mitochondrial autophagy, reducing the number of healthy mitochondria and impairing OXPHOS efficiency. I Complex I, II Complex II, III Complex III, IV Complex IV, ATP adenosine triphosphate, AMPK AMP-activated protein kinase, Cyt C cytochrome C, HIF1α hypoxia-inducible factor-1 alpha, LDHA lactate dehydrogenase A, OXPHOS oxidative phosphorylation, PDKs pyruvate dehydrogenase kinases, PDH pyruvate dehydrogenase, PHDs prolyl hydroxylases, PINK1 PTEN-induced putative kinase 1, ROS reactive oxygen species, TCA tricarboxylic acid

Text mining of the figure suggests these Homo sapiens genes: LDHA, PDK1, PDK2, PDK3, PDK4, ATP8A2, SLC2A4, HIF1A, PDC, PRKAA1, PRKAA2, PRKAB1, PRKAB2, PRKAG1, PRKAG2, PRKAG3
